# kelch domain-containing protein 3
KEGG ortholog K25808
Symbol: KLHDC3

## Genes in model organisms
Homo sapiens (human): KLHDC3
Mus musculus (house mouse): Klhdc3
Drosophila melanogaster (fruit fly): CG12081
Caenorhabditis elegans (nematode): F53E4.1
Rattus norvegicus (rat): Klhdc3
